Organism: Plasmodium falciparum 3D7
Source: Malaria Parasite Metabolic Pathways (MPMP)

Roles in the map and the genes that fill them:
- eIF2a: PF3D7_1451100 (elongation factor 2)
- Hsp70: PF3D7_0831700 (PfHsp70-x)
- IRE1 (EC 2.7.11.1): PF3D7_0610600 (calcium-dependent protein kinase 2)
- PERK (EC 2.7.11.1): PF3D7_0628200 (eukaryotic translation initiation factor 2-alpha kinase)

This is the pathway Cellular responses to endoplasmic reticulum stress

Category: Biochemistry > Post-translational - Chaperones and protein structure modifications
